A KEGG ortholog group

Pathways:
  Parathyroid hormone synthesis, secretion and action (map04928)

Functional classification:
  KEGG Orthology (KO) > Brite Hierarchies > Protein families: metabolism > Peptidases and inhibitors
  Peptidases and inhibitors > Metallo peptidases > Family M10

Name of this ortholog: matrix metalloproteinase-25 (membrane-inserted)
KEGG ortholog K08003
Symbol: MMP25
EC: 3.4.24.-

Genes in model organisms:
  Homo sapiens (human): MMP25
  Mus musculus (house mouse): Mmp25
  Rattus norvegicus (rat): Mmp25
  Danio rerio (zebrafish): mmp25b

References:
  Velasco G et al. Human MT6-matrix metalloproteinase: identification, progelatinase A activation, and expression in brain tumors. Cancer Res 60:877-82 (2000) PMID:10706098
